Automatic matches of the figure's words to Homo sapiens gene names (unchecked): PDPK1, TSC2, TSC1, IKBKB, SIRT1, RHEB, FASN, SREBF1, HIF1A, EIF4EBP1, VEGFA

Caption: Roles of mTOR signaling pathway in cancer in type 2 diabetes. mTOR signaling pathway is a key energy sensing pathway. In type 2 diabetes, the high level of nutrition (glucose, FFA and amino acid) as well as increased level of ROS, adipokines, insulin and IGF1, all contribute to the activation of mTOR. The activated mTOR will then inhibit autophagy, promote the synthesis of protein and fatty acid, up-regulate glycolysis, and stimulate angiogenesis, which is helpful for the cancer cell growth and metastasis. GLUT1: Glucose transporter 1; PRKA: AMPK, AMP-activated protein kinase; IGF1: insulin growth factor-1; PI3K: Phosphatidylinositol 3-kinase; PDPK1: phosphoinositide-dependent kinase-1; AKT: proteinase kinase B; mTOR: mammalian target of rapamycin; ULK: Unc-51-Like kinases; IKBKB: IKKkappa, I kappa B kinase; ROS: Reactive oxygen species; HIF1A: HIF-1alpha, Hypoxia-inducible factor-1 alpha; VEGFA: VEGF, Vascular endothelial growth factor; LDH: Lactate dehydrogenase; SREBF: SREBP, sterol regulatory element-binding proteins; FASN: Fatty acid synthase.
Paper: Energy sensing pathways: bridging type 2 diabetes and colorectal cancer?. Juhong Yang, et al. J Diabetes Complications. ;31(7):1228-1236. PMC5501176, Figure 2
Pathway figure: Roles of mTOR signaling pathway in cancer in type 2 diabetes
